# MSMEG_3606 - Mycobacteriaceae

Organism: Mycobacteriaceae
Source: RegPrecise 3
Regulator type: Transcription factor
Genomes: Mycobacterium sp. JLS (12 genes); Mycobacterium smegmatis str. MC2 155 (9 genes)
Most common sites: TCTGCACATATGTGCAGA, CGTGCACATATGTGCACC, CGTTGACATATGAGCATA, TATGCTCATATGTCAACG, GGTGCACATATGTGCACG, TATGCTCATGTGTCAACG

Regulated gene orthologs, most conserved first:
- MSMEG_3605 (weak D-sorbitol / D-xylitol dehydrogenase): 2 of 2 genomes (Mjls_2813, MSMEG_3605)
- MSMEG_3604 (weak D-sorbitol dehydrogenase): 2 of 2 genomes (Mjls_2812, MSMEG_3604)
- MSMEG_3603 (oxidoreductase, zinc-binding dehydrogenase family protein): 2 of 2 genomes (Mjls_2811, MSMEG_3603)
- MSMEG_3602 (D-threitol ABC transporter, ATP-binding protein): 2 of 2 genomes (Mjls_2810, MSMEG_3602)
- MSMEG_3601 (D-threitol ABC transporter, permease protein): 2 of 2 genomes (Mjls_2809, MSMEG_3601)
- MSMEG_3599 (D-threitol ABC transporter, substrate-binding component (D-threitol, xylitol)): 2 of 2 genomes (Mjls_2808, MSMEG_3599)
- MSMEG_3598 (Sugar polyol ABC transporter, substrate-binding component (Xylitol, sorbitol)): 2 of 2 genomes (Mjls_2807, MSMEG_3598)
- MSMEG_3606 (Transcriptional regulator for D-threitol utilization, DeoR family): 2 of 2 genomes (Mjls_2817, MSMEG_3606)
- MSMEG_3912 (D-threitol dehydrogenase): 2 of 2 genomes (Mjls_2818, MSMEG_3607)
- Mjls_2816 (sugar isomerase (SIS)): 1 of 2 genomes (Mjls_2816)
- Mjls_2815 (Carbohydrate kinase, FGGY family cluster with sorbitoldehydrogenase): 1 of 2 genomes (Mjls_2815)
- Mjls_2814 (ribulose-phosphate 3-epimerase): 1 of 2 genomes (Mjls_2814)

Biological process: D-threitol utilization
Regulator family: DeoR
